branched-chain amino acid transport system ATP-binding protein
KEGG ortholog K01995
Symbol: livG

[Pathways]
* ABC transporters (map02010)
* Quorum sensing (map02024)

[Functional classification]
* KEGG Orthology (KO) > Brite Hierarchies > Protein families: signaling and cellular processes > Transporters
* Transporters > ABC transporters, prokaryotic type > Phosphate and amino acid transporters > Branched-chain amino acid transporter

[Genes in model organisms]
* Escherichia coli K-12 MG1655: livG
* Pseudomonas aeruginosa PAO1: braF, PA4910

[Cross-references]
* COG: COG0411
* TC: 3.A.1.4

[References]
* Montesinos ML et al. Amino acid transport in taxonomically diverse cyanobacteria and identification of two genes encoding elements of a neutral amino acid permease putatively involved in recapture of leaked hydrophobic amino acids. J Bacteriol 179:853-62 (1997) PMID:9006043 [Anabaena]
* Hoshino T and Kose K. Cloning, nucleotide sequences, and identification of products of the Pseudomonas aeruginosa PAO bra genes, which encode the high-affinity branched-chain amino acid transport system. J Bacteriol 172:5531-9 (1990) PMID:2120183
* Matsubara K et al. Nucleotide sequences and characterization of liv genes encoding components of the high-affinity branched-chain amino acid transport system in Salmonella typhimurium. J Biochem (Tokyo) 112:93-101 (1992) PMID:1429514
* Adams MD et al. Nucleotide sequence and genetic characterization reveal six essential genes for the LIV-I and LS transport systems of Escherichia coli. J Biol Chem 265:11436-43 (1990) PMID:2195019
